Organism: Homo sapiens

Regulation collected from pathway and interaction resources:
1. MYC (Myc proto-oncogene protein) induces transcription of [this gene product] [DoRothEA-A, HOCOMOCO, HTRI, HTRIdb, JASPAR, RegNetwork, TRED, DoRothEA confidence A; PMID 12695333]
2. VDR (Vitamin D3 receptor) induces transcription of [this gene product] [TRRUST, DoRothEA confidence D; PMID 19662683]

Intercellular roles and location: ecm, ecm regulator, extracellular, intracellular, secreted, secreted peptidase inhibitor

Target: CST5
Identifier: P28325
Protein name: Cystatin-D